DRD5
Type: protein
Organism: Homo sapiens
Identifier: P21918
Protein name: Dopamine receptor D5

Targets:
- DRD5 up-regulates the activity of GNA14 by binding. PMID 31160049
- DRD5 up-regulates the activity of GNA15 by binding. PMID 37742189, PMID 35302493
- DRD5 up-regulates the activity of GNAI1 by binding. PMID 31160049
- DRD5 up-regulates the activity of GNAI3 by binding. PMID 31160049
- DRD5 up-regulates the activity of GNAL by binding. PMID 31160049
- DRD5 up-regulates the activity of GNAO1 by binding. PMID 37742189, PMID 31160049, PMID 35302493
- DRD5 up-regulates the activity of GNAQ by binding. PMID 31160049
- DRD5 up-regulates the activity of GNAS by binding. PMID 35302493, PMID 37742189, PMID 31160049
- DRD5 up-regulates the activity of GNAZ by binding. PMID 31160049